Terpenoid biosynthesis in Gossypium arboreum (Tree cotton) (Gossypium nanking)

Class: Secondary metabolite biosynthesis

Member: (+)-delta-cadinene synthase isozyme A, gene CAD1-A, UniProt Q43714, EC 4.2.3.13
  (2E,6E)-farnesyl diphosphate = (1S,8aR)-delta-cadinene + diphosphate [RHEA:19525]
  Cofactors: Mg(2+)
  Function: Responsible for the cyclization of trans,trans-farnesyl diphosphate (FPP) to (+)-delta cadinene.
Member: (+)-delta-cadinene synthase isozyme C2, gene CAD1-C2, UniProt O49853, EC 4.2.3.13
  (2E,6E)-farnesyl diphosphate = (1S,8aR)-delta-cadinene + diphosphate [RHEA:19525]
  Cofactors: Mg(2+)
  Function: Responsible for the cyclization of trans,trans-farnesyl diphosphate (FPP) to (+)-delta cadinene.
Member: (+)-delta-cadinene synthase isozyme XC14, UniProt Q39760, EC 4.2.3.13
  (2E,6E)-farnesyl diphosphate => (1S,8aR)-delta-cadinene + diphosphate [RHEA:19525] PMID:8554317
  Cofactors: Mg(2+)
  Function: Responsible for the cyclization of trans,trans-farnesyl diphosphate (FPP) to (+)-delta cadinene.
  Evidence for the pathway: curator inference
Member: (+)-delta-cadinene synthase isozyme XC1, UniProt Q39761, EC 4.2.3.13
  (2E,6E)-farnesyl diphosphate = (1S,8aR)-delta-cadinene + diphosphate [RHEA:19525] PMID:19489610
  Cofactors: Mg(2+)
